H2AB1 (Homo sapiens): relations recorded in Comparative Toxicogenomics Database
Gene-to-gene relations here were derived automatically, often by joining two papers through a shared chemical. They need not mean that one gene acts on the other.

H2AB1 is affected by CGP 52608 [PMID 28238834]; valproic acid [PMID 29154799].
H2AB1 is in a complex with RORA.